Diffuse Intrinsic Pontine Glioma: Molecular Landscape, Evolving Treatment Strategies and Emerging Clinical Trials
Diffuse Intrinsic Pontine Glioma: Molecular Landscape, Evolving Treatment Strategies and Emerging Clinical Trials. Sudarshawn Damodharan, et al. J Pers Med. 2022 May;12(5):840. PMC9144327, F3

Genetic landscape of DIPG. Here outlines a brief overview of the genetic landscape and molecular pathways of H3 K27M-mutant and non-mutant pediatric gliomas. The H3 K27M mutation can be divided into two particular genetic alterations—H3.3 on the H3F3A gene and the H3.1 on the HIST1H3B gene. Of these, the H3.3 mutation is more commonly altered in H3 K27M-mutant pediatric gliomas. Enhancer of zeste homolog 2 (EZH2) is closely associated with H3 K27M-mutant gliomas leading to hypermethylation, increased mutant gene expression and tumor formation. The receptor tyrosine kinase (RTK) pathway is also closely associated with H3 K27M-mutant gliomas. They play an integral role in tumor development and cell proliferation via their affects primarily on platelet derived, epidermal and fibroblast growth factor receptors. Mutations within the WNT pathway lead to increased levels of β-catenin, causing an over proliferation of malignant cells and has shown to occur concurrently with the H3 K27M mutation in a preclinical murine model. Histone chaperone alpha-thalassemia/mental retardation syndrome X-linked (ATRX) has a high co-occurrence with H3 K27M-mutant gliomas and contributes to tumor development by destabilizing telomeres and altering gene expression at a molecular level. ACVR1 mutated gliomas are more prominently found with the H3.1 K27M mutation, leading to increased tumor proliferation via dysregulation of the BMP/SMAD pathway. This mutation tends to lead to tumor formation at an earlier age along with increased overall survival. TP53 alterations have been shown to occur in high frequency with the H3 K27M-mutation but are also present on H3 wild-type tumors. Abnormal TP53 function leads to increased DNA and protein instability causing decreased apoptosis and increased tumor development. Alterations to the MYCN and Hedgehog (Hh) signaling pathways occur more frequently in H3 wild-type tumors. MYCN alterations lead to overexpression of this transcriptional factor resulting in tumor formation via DNA hypermethylation and chromosomal rearrangement. Disturbances to the Hh pathway led to ventral pontine hyperplasia in a murine preclinical DIPG model and are proposed to play a role in tumor formation independently of the H3 K27M mutation. Enhancer of zeste homologs inhibitory protein (EZHIP) overexpression is present in the majority of H3 wild-type tumors and is characterized by the overexpression of the CXorf67 gene. This overexpression mimics the amino acid sequence present within H3 K27M-mutant gliomas, leading to global hypomethylation. Direct inhibitors of EZHIP have not yet been found but are currently being studied as a primary target for H3 wild-type gliomas. Image created with BioRender.

Possible Homo sapiens genes, matched automatically to the figure's text: ATRX, ACVR1, EZH2, TP53, EZHIP, MYCN
